Equation: albendazole + NADPH + O2 + H(+) = albendazole S-oxide + NADP(+) + H2O
Left side:
- albendazole: CHEBI:16664; formula C12H15N3O2S, charge 0; SMILES CCCSc1ccc2[nH]c(NC(=O)OC)nc2c1
- NADPH [NADPH(4−)]: CHEBI:57783; formula C21H26N7O17P3, charge -4; SMILES NC(=O)C1=CN([C@@H]2O[C@H](COP(=O)([O-])OP(=O)([O-])OC[C@H]3O[C@@H](n4cnc5c(N)ncnc54)[C@H](OP(=O)([O-])[O-])[C@@H]3O)[C@@H](O)[C@H]2O)C=CC1
- O2 [dioxygen]: CHEBI:15379; formula O2, charge 0; SMILES O=O
- H(+) [hydron]: CHEBI:15378; formula H, charge 1; SMILES [H+]
Right side:
- albendazole S-oxide: CHEBI:16959; formula C12H15N3O3S, charge 0; SMILES CCCS(=O)c1ccc2[nH]c(NC(=O)OC)nc2c1
- NADP(+) [NADP(3−)]: CHEBI:58349; formula C21H25N7O17P3, charge -3; SMILES NC(=O)c1ccc[n+]([C@@H]2O[C@H](COP(=O)([O-])OP(=O)([O-])OC[C@H]3O[C@@H](n4cnc5c(N)ncnc54)[C@H](OP(=O)([O-])[O-])[C@@H]3O)[C@@H](O)[C@H]2O)c1
- H2O [water]: CHEBI:15377; formula H2O, charge 0; SMILES O
Reaction SMILES (left to right): CCCSC1=CC2=C(C=C1)N/C(NC(=O)OC)=N\2.NC(=O)C1=CN([C@@H]2O[C@H](COP(=O)([O-])OP(=O)([O-])OC[C@H]3O[C@@H](N4C=NC5=C4N=CN=C5N)[C@H](OP(=O)([O-])[O-])[C@@H]3O)[C@@H](O)[C@H]2O)C=CC1.O=O.[H+]>>CCCS(=O)C1=CC2=C(C=C1)N/C(NC(=O)OC)=N\2.NC(=O)C1=CC=C[N+]([C@@H]2O[C@H](COP(=O)([O-])OP(=O)([O-])OC[C@H]3O[C@@H](N4C=NC5=C4N=CN=C5N)[C@H](OP(=O)([O-])[O-])[C@@H]3O)[C@@H](O)[C@H]2O)=C1.[H]O[H]
Status: approved, chemically balanced.

Enzymes curated in Swiss-Prot (9 proteins, 9 organisms):
- Homo sapiens (Human): FMO3 (P31513; physiological direction left-to-right; experimental; PMID:10759686)
- Rattus norvegicus (Rat): Fmo3 (Q9EQ76; physiological direction left-to-right; experimental; PMID:3739217, PMID:7736906)
- Bos taurus (Bovine): FMO3 (Q8HYJ9; physiological direction left-to-right; by similarity)
- Canis lupus familiaris (Dog) (Canis familiaris): FMO3 (Q95LA1; physiological direction left-to-right; by similarity)
- Cavia porcellus (Guinea pig): FMO3 (P49328; physiological direction left-to-right; by similarity)
- Macaca mulatta (Rhesus macaque): FMO3 (Q8SPQ7; physiological direction left-to-right; by similarity)
- Mus musculus (Mouse): Fmo3 (P97501; physiological direction left-to-right; by similarity)
- Oryctolagus cuniculus (Rabbit): FMO3 (P32417; physiological direction left-to-right; by similarity)
- Pan troglodytes (Chimpanzee): FMO3 (Q7YS44; physiological direction left-to-right; by similarity)

Literature: PMID:7736906, PMID:10759686, PMID:3739217

Enzyme classification: EC 1.14.13.32, albendazole monooxygenase
Gene Ontology function: GO:0047638 albendazole monooxygenase activity
Cross-references: MetaCyc ALBENDAZOLE-MONOOXYGENASE-RXN; KEGG R03712
Rhea entry RHEA:10796.
